Curated chemical-gene interactions, Comparative Toxicogenomics Database
Organism: Rattus norvegicus

Effects on cell and tissue processes:
- Clonidine promotes the reaction [the compound analog results in increased vasoconstriction], in Cardiovascular System (PMID 3477130)
- Nicardipine inhibits the reaction [Clonidine promotes the reaction [the compound analog results in increased vasoconstriction]], in Cardiovascular System (PMID 3477130)
- Prazosin inhibits the reaction [Clonidine promotes the reaction [the compound analog results in increased vasoconstriction]], in Cardiovascular System (PMID 3477130)
- the compound analog promotes the reaction [Norepinephrine results in increased vasoconstriction], in Cardiovascular System (PMID 3477130)
- the compound analog promotes the reaction [Phenylephrine results in increased vasoconstriction], in Cardiovascular System (PMID 3477130)
- the compound analog results in increased vasoconstriction, in Cardiovascular System (PMID 3477130)

Compound: Tryptamines (MeSH D014363)
